Coenzyme F420-0 (cpd20413) in ModelSEED biochemistry

formula C19H20N3O12P, charge -2, mass 515.0; SMILES C[C@H](OP(=O)([O-])OC[C@@H](O)[C@@H](O)[C@@H](O)Cn1c2nc(=O)[nH]c(=O)c-2cc2ccc(O)cc21)C(=O)[O-]; InChIKey QNHKLTYSDLGJSR-GQPBWUKJSA-L

Synonyms: 10-[(2S,3S,4R)-5-{[(1S)-1-carboxylatoethyl phosphonato]oxy}-2,3,4-trihydroxypentyl]-8-hydroxy- 2,4-dioxo-2H,3H,4H,10H-pyrimido[4,5-b]quinolin-3-ide; 5-O-{[(1S)-1-carboxyethoxy](hydroxy)phosphoryl}-1-deoxy-1-(8-hydroxy-2,4-dioxo-2H-pyrimido[4,5-b]quinolin-10(4H)-yl)-D-ribitol; 5-O-{[(1S)-1-carboxylatoethoxy]phosphinato}-1-deoxy-1-(8-hydroxy-2,4-dioxo-2H-pyrimido[4,5-b]quinolin-3-id-10(4H)-yl)-D-ribitol; N-{O-[1-(8-hydroxy-2,4-dioxo-2,3,4,10-tetrahydropyrimido[4,5-b]quinolin-10-yl)-1-deoxy-D-ribityl-5-phospho]-(S)-lactate}; factor F420-0; oxidized coenzyme F420-0; oxidized factor 420-0; oxidized factor F420-0

KEGG C19153; MetaCyc CPD-10333; ChEBI 59907; BiGG f420_0

Formed in:
- 7,8-didemethyl-8-hydroxy-5-deazariboflavin + lactyl-(2)-diphospho-(5')-guanosine <=> H+ + GMP + Coenzyme F420-0 (rxn16235, EC 2.7.8.28)
- FMNH2 + dehydro coenzyme F420-0 => FMN + Coenzyme F420-0 (rxn54859)
Consumed in:
- L-Glutamate + GTP + Coenzyme F420-0 <=> Phosphate + GDP + H+ + Coenzyme F420-1 (rxn16236, EC 6.3.2.31)
- L-Glutamate + GTP + Coenzyme F420-0 <=> Phosphate + GDP + H+ + coenzyme gamma-F420-1 (rxn24597, EC 6.3.2.31)